MNXR131832: Dicarboxylate transport, mitochondrial

Reaction: (S)-malate (MNXM1107192) [side 1] + succinate (MNXM25) [side 2] = (S)-malate (MNXM1107192) [side 2] + succinate (MNXM25) [side 1]
Mass and charge balanced. Transport between compartments.
Compounds:
- (S)-malate (MNXM1107192; chebi:15589), C4H4O5, charge -2, SMILES O=C([O-])C[C@H](O)C(=O)[O-]
- succinate (MNXM25; chebi:30031), C4H4O4, charge -2, SMILES O=C([O-])CCC(=O)[O-]

The same reaction in each source database:
- BiGG DICtm (Dicarboxylate transport, mitochondrial): Succinate [cytosol] + L-Malate [mitochondrion] = L-Malate [cytosol] + Succinate [mitochondrion]
- BiGG SUCMALt: Succinate [cytosol] + L-Malate [extracellular] = L-Malate [cytosol] + Succinate [extracellular]
- BiGG SUCMALtpp (Succinate:malate antiporter (periplasm)): L-Malate [cytosol] + Succinate [periplasm] = Succinate [cytosol] + L-Malate [periplasm]
- MetaCyc TRANS-RXN-106B (malate:succinate antiport): succinate [inside] + (S)-malate [outside] <=> (S)-malate [inside] + succinate [outside]
- Rhea 29327: (S)-malate(in) + succinate(out) = (S)-malate(out) + succinate(in)
- SABIO-RK 13195#2 (13195): Succinate [inside] + Malate [outside] <=> Succinate [outside] + Malate [inside]
- ModelSEED rxn09767 (Mitochondrial dicarboxylate transporter; DIC1_1; TRANS-RXN-106B.cp; dicarboxylate transport; dicarboxylate transporter; malate:succinate antiport): Succinate [outside] + L-Malate [inside] = Succinate [inside] + L-Malate [outside]
- ModelSEED rxn29026 (TRANS-RXN-106B.cp; dicarboxylate transport; dicarboxylate transporter; malate:succinate antiport): Succinate [inside] + L-Malate [outside] = Succinate [outside] + L-Malate [inside]
